Pathway figure: Stimulation of the human mitochondrial transporter ABCB10 by zinc-mesoporphrin
Paper: Stimulation of the human mitochondrial transporter ABCB10 by zinc-mesoporphrin. Melissa Martinez, et al. PLoS One. 2020;15(11):e0238754. PMC7703921, F1

Caption: (A) Heme synthesis occurs through eight reactions that take place between the mitochondrial matrix and the cytoplasm. The first step is the formation of delta-aminolevulinic acid (ALA, structure shown in the left top corner), which is then exported to the cytoplasm through a yet unidentified mechanism. ABCB10 can form a complex with ferrochelatase (FECH) and mitoferrin (Mtfn). Once synthesized, heme is exported by an unidentified protein. (B) Structure of heme (Fe2+ protoporphyrin). (C) Structure of hemin (Fe3+-Cl protoporphyrin). Commercially available heme comes in the form of hemin since in free heme the iron can be quickly oxidized. (D) Structure of Zn2+-protoporphyrin. (E) Structure of Zn2+-mesoporphyrin; notice the presence of ethyl instead of vinyl groups in the porphyrin ring. All chemical structures were created in ChemDraw.
